OptFlux repository model iIB700: genome-scale metabolic model of Streptomyces coelicolor A3(2)

The model has 972 reactions, 602 metabolites and 711 genes. Metabolites by compartment: cytosol 496, extra_organism 106.
The model file names no subsystems; reactions are grouped by the subsystem or pathway that their identifiers have in BiGG, VMH, KEGG or MetaCyc, so a group may be only a fragment of its pathway.

Subsystems (reactions, genes):
- Reactions with no subsystem: 808, 671
- Transport: 164, 40